Caption: Comparison of enzyme expression between Plin2-HF and WT-HF mice. Two pathways are shown: the TCA cycle (a) and glycolysis and gluconeogenesis metabolic pathway (b). For each pathway, circular nodes indicate enzymes, with size indicating a relative difference in expression between sample types (Plin2-HF vs. WT-HF) and color indicating the direction of change (see inset key). Associated heatmaps indicate global changes in expression for each enzyme, in addition to taxon-specific changes in expression for each of the 17 defined taxa colored according to phylum. Key metabolites mentioned in the text are indicated with bold blue text. The following abbreviations are used: S-adhlam-E (S-acetyldihydrolipoamide-E), 2H–ThPP (2-hydroxyethyl-ThPP), dhlam-E (dihydrolipoamide-E), S-sdhlam-E (S-succinyldihydrolipoamide-E), and 3C-1H-ThPP (3-carboxy-1-hydroxypropyl-ThPP)
Paper: Perilipin-2 modulates dietary fat-induced microbial global gene expression profiles in the mouse intestine. Xuejian Xiong, et al. Microbiome. 2017;5:117. PMC5588750, Fig. 4
Pathway figure: TCA cycle and glycolysis and gluconeogenesis metabolic pathway
